Organism: Brucella ovis (strain ATCC 25840 / 63/290 / NCTC 10512)

Member: UDP-3-O-acylglucosamine N-acyltransferase, gene lpxD (BOV_1111), UniProt A5VQS5, EC 2.3.1.191
  a UDP-3-O-[(3R)-3-hydroxyacyl]-alpha-D-glucosamine + a (3R)-hydroxyacyl-[ACP] = a UDP-2-N,3-O-bis[(3R)-3-hydroxyacyl]-alpha-D-glucosamine + holo-[ACP] + H(+) [RHEA:53836]
  Function: Catalyzes the N-acylation of UDP-3-O-acylglucosamine using 3-hydroxyacyl-ACP as the acyl donor. Is involved in the biosynthesis of lipid A, a phosphorylated glycolipid that anchors the lipopolysaccharide to the outer membrane of the cell.
  Evidence for the pathway: by sequence model

Pathway: LPS lipid A biosynthesis (bacterial outer membrane biogenesis) in Brucella ovis (strain ATCC 25840 / 63/290 / NCTC 10512).
